L-tryptophan biosynthesis in Vibrio cholerae serotype O1 (strain M66-2)

Class: Amino-acid biosynthesis

Sub-pathway: L-tryptophan from chorismate
Step 5 of 5: Tryptophan synthase alpha chain, gene trpA (VCM66_1124), UniProt C3LLL5, EC 4.2.1.20
  (1S,2R)-1-C-(indol-3-yl)glycerol 3-phosphate + L-serine = D-glyceraldehyde 3-phosphate + L-tryptophan + H2O [RHEA:10532]
  Function: The alpha subunit is responsible for the aldol cleavage of indoleglycerol phosphate to indole and glyceraldehyde 3-phosphate.
  Evidence for the pathway: by sequence model
Step 5 of 5: Tryptophan synthase beta chain, gene trpB (VCM66_1125), UniProt C3LLL6, EC 4.2.1.20
  (1S,2R)-1-C-(indol-3-yl)glycerol 3-phosphate + L-serine = D-glyceraldehyde 3-phosphate + L-tryptophan + H2O [RHEA:10532]
  Cofactors: pyridoxal 5'-phosphate
  Function: The beta subunit is responsible for the synthesis of L-tryptophan from indole and L-serine.
  Evidence for the pathway: by sequence model
